# NrdR regulon

Organism: Deinococcus radiodurans R1
Source: RegPrecise 3
Regulator type: Transcription factor
Regulation mode: repressor
Size: 2 genes in 2 operons
Method: comparative genomics reconstruction; positions are relative to the first gene's start codon

Regulated operons:
- achX. Site: GTGCCACCTGTAGTAT at -347 (score 4.8). Genes: achX (DRB0106): Acyl-CoA hydrolase (EC 3.1.2.20).
- nrdJ. Site: ATACCATCCCTGGTAT at -25 (score 4.6). Genes: nrdJ (DR2374): Ribonucleotide reductase of class II (coenzyme B12-dependent) (EC 1.17.4.1) @ intein-containing.

Biological process: Deoxyribonucleotide biosynthesis
Effector: Deoxyribonucleotides
Regulator family: NrdR
Regulator locus tag: DR0087
Regulog: NrdR - Deinococcus-Thermus
